Relations of Homo sapiens SLC25A34 in Comparative Toxicogenomics Database, through Pathway Commons
Pathway Commons computed the links between genes from records about chemicals. Many just mean that two genes share a chemical or a treatment in the cited papers.

SLC25A34 has its expression controlled by SLC25A34-AS1 [PMID 33656867].
SLC25A34 is affected by 1-Hydroxypyrene [PMID 21854004]; 2,2',5,5'-tetrachlorobiphenyl [PMID 36804509]; Arsenic [PMID 25304211]; N-Nitrosopyrrolidine [PMID 32234424]; O-methyleugenol [PMID 32234424]; aflatoxin B1 [PMID 32234424]; aristolochic acid A [PMID 33212167]; benzo[a]pyrene [PMID 27901495, 32234424]; fenofibrate [PMID 25572481]; formaldehyde [PMID 27905399]; naphthoquinone [PMID 23811387]; nickel atom [PMID 24768652]; ozone [PMID 35430440]; perfluoroheptanoic acid [PMID 23567314]; perfluorohexanoic acid [PMID 23567314]; perfluorooctane-1-sulfonic acid [PMID 23567314]; perfluorooctanoic acid [PMID 23567314, 28511854]; perfluoroundecanoic acid [PMID 23567314]; rifampicin [PMID 27199754]; valproic acid [PMID 29154799].